The human galactose metabolic pathway
High-Throughput Screening for Human Galactokinase Inhibitors. KLAAS J. WIERENGA, et al. J Biomol Screen. ;13(5):415-423. PMC2705177, FIG. 1

The human galactose metabolic pathway. Exogenous and endogenously produced α-D-galactose is phosphorylated by galactokinase (GALK) to form galactose-1-phosphate (gal-1-p) (highlighted). In the presence of galactose-1-phosphate uridyltransferase (GALT), galactose-1-phosphate will react with uridine diphosphoglucose (UDP-glucose) to form glucose-1-phosphate and uridine diphosphogalactose (UDP-galactose). UDP-galactose can also be formed from UDP-glucose via the UDP galactose-4′-epimerase (GALE) reaction. ATP, adenosine triphosphate; ADP, adenosine diphosphate.
